Organism: Saccharomyces cerevisiae S288C
Assembly: Heterotetramer

Components:
1. SNC1 (Synaptobrevin homolog 1, UniProt P31109), 1 copy
2. SYN8 (Syntaxin-8, UniProt P31377), 1 copy
3. PEP12 (Syntaxin PEP12, UniProt P32854), 1 copy
4. VTI1 (t-SNARE VTI1, UniProt Q04338), 1 copy

Evidence: biological system reconstruction evidence based on inference from background scientific knowledge used in manual assertion (ECO:0005547)
References: PMID 12453154, PMID 16912714, PMID 20521906, PMID 24119662

Complex: Endosomal SNARE complex PEP12-VTI1-SYN8-SNC1
Complex Portal accession: CPX-5424

SNARE complex required for transport from the Golgi to endosomes. Mediates membrane fusion through the spontaneous assembly of four complementary SNARE (soluble N-ethylmaleimide-sensitive factor attachment protein receptors) motifs. SNAREs bind to each other in-trans, that is, with SNAREs anchored in each apposed tethered membrane. The assembly process leads to a tight connection between the linked membranes and initiates membrane fusion.

Properties: When interacting sets of SNAREs are combined, the SNARE motifs spontaneously associate to form elongated coiled coils of four intertwined, parallel alpha-helices (a SNAREpin), with each helix being provided by a different SNARE motif. The centre of the bundle contains 16 stacked layers of interacting side chains. These layers are largely hydrophobic, except for a central 0 layer that contains three highly conserved glutamine (Q) residues and one highly conserved arginine (R) residue. SNARE motifs are classified into Qa-, Qb-, Qc- and R-SNAREs and the hetero-oligomeric SNARE complexes that drive membrane fusion require that each parallel four-helix bundles is invariant and contains one each of the Qa-, Qb-, Qc- and R-SNAREs.

Gene Ontology: Golgi to endosome transport (GO:0006895); Golgi vesicle fusion to target membrane (GO:0048210); endosome membrane (GO:0010008); Golgi membrane (GO:0000139); intracellular protein transport (GO:0006886); SNARE complex (GO:0031201)